One subsystem of iPC815, a genome-scale metabolic model of Yersinia pestis CO92: 15 reactions and 11 genes.

1. Dihydroxy-acid dehydratase (2,3-dihydroxy-3-methylbutanoate), EC 4.2.1.9
   (R)-2,3-Dihydroxy-3-methylbutanoate -> 3-Methyl-2-oxobutanoate + H2O  (cytosol)
   Genes: ilvD [YPO3897]

2. 2-isopropylmalate synthase, EC 2.3.3.13
   3-Methyl-2-oxobutanoate + Acetyl-CoA + H2O -> 3-Carboxy-3-hydroxy-4-methylpentanoate + CoA + H+  (cytosol)
   Genes: leuA [YPO0533]

3. 2-isopropylmalate hydratase, EC 4.2.1.33
   2-Isopropylmaleate + H2O <-> 3-Carboxy-3-hydroxy-4-methylpentanoate  (cytosol)
   Genes: leuD [YPO0530] and leuC [YPO0531]

4. Valine transaminase, EC 2.6.1.42, 2.6.1.6
   2-Oxoglutarate + L-Valine <-> 3-Methyl-2-oxobutanoate + L-Glutamate  (cytosol)
   Genes: YPO_RS20590 [YPO3899]

5. Isoleucine transaminase, EC 2.6.1.42
   2-Oxoglutarate + L-Isoleucine <-> (S)-3-Methyl-2-oxopentanoate + L-Glutamate  (cytosol)
   Genes: YPO_RS20590 [YPO3899]

6. Leucine transaminase (irreversible), EC 2.6.1.42, 2.6.1.6, 2.6.1.67
   4-Methyl-2-oxopentanoate + L-Glutamate -> 2-Oxoglutarate + L-Leucine  (cytosol)
   Genes: YPO_RS20590 [YPO3899] or YPO_RS02620 [YPO0322]

7. Acetolactate synthase, EC 2.2.1.6
   H+ + 2 Pyruvate -> (S)-2-Acetolactate + CO2  (cytosol)
   Genes: ilvN [YPO2294] and ilvB [YPO2293]

8. Ketol-acid reductoisomerase (2,3-dihydroxy-3-methylbutanoate), EC 1.1.1.86, 1.1.1.383
   (R)-2,3-Dihydroxy-3-methylbutanoate + NADP+ <-> (S)-2-Acetolactate + H+ + NADPH  (cytosol)
   Genes: ilvC [YPO3888]

9. 3-isopropylmalate dehydrogenase, EC 1.1.1.85
   3-Carboxy-2-hydroxy-4-methylpentanoate + NAD+ -> 3-Carboxy-4-methyl-2-oxopentanoate + H+ + NADH  (cytosol)
   Genes: leuB [YPO0532]

10. 2-Oxo-4-methyl-3-carboxypentanoate decarboxylation, EC 1.1.1.85
   3-Carboxy-4-methyl-2-oxopentanoate + H+ -> 4-Methyl-2-oxopentanoate + CO2  (cytosol)
   Genes: leuB [YPO0532]

11. 3-isopropylmalate dehydratase, EC 4.2.1.33
   3-Carboxy-2-hydroxy-4-methylpentanoate <-> 2-Isopropylmaleate + H2O  (cytosol)
   Genes: leuD [YPO0530] and leuC [YPO0531]

12. L-threonine deaminase, EC 4.3.1.19
   L-Threonine -> 2-Oxobutanoate + Ammonium  (cytosol)
   Genes: YPO_RS21555 [YPO4089]

13. 2-aceto-2-hydroxybutanoate synthase, EC 2.2.1.6
   2-Oxobutanoate + H+ + Pyruvate -> (S)-2-Aceto-2-hydroxybutanoate + CO2  (cytosol)
   Genes: ilvN [YPO2294] and ilvB [YPO2293]

14. Ketol-acid reductoisomerase (2-Acetolactate), EC 1.1.1.86
   (S)-2-Aceto-2-hydroxybutanoate + H+ + NADPH <-> (R)-2,3-Dihydroxy-3-methylpentanoate + NADP+  (cytosol)
   Genes: ilvC [YPO3888]

15. Dihydroxy-acid dehydratase (2,3-dihydroxy-3-methylpentanoate), EC 4.2.1.9
   (R)-2,3-Dihydroxy-3-methylpentanoate -> (S)-3-Methyl-2-oxopentanoate + H2O  (cytosol)
   Genes: ilvD [YPO3897]

Subsystem: Valine; Leucine; and Isoleucine Metabolism